Modelling combined virotherapy and immunotherapy:strengthening the antitumour immune response mediated byIL-12 and GM-CSF expression
Adrianne L. Jennera, Chae-Ok Yunb, Arum Yoonb, Adelle C. F. Costercand Peter S. Kimaa

School of Mathematics and Statistics, University of Sydney, Sydney, Australia;bDepartment ofBioengineering, Hanyang University, Seoul, Korea;cSchool of Mathematics and Statistics, University of NewSouth Wales, Sydney, Australia

ABSTRACT
Combined virotherapy and immunotherapy has been emergingas a promising and effective cancer treatment for some time.Intratumoural injections of an oncolytic virus instigate an immunereaction in the host, resulting in an influx of immune cells tothe tumour site. Through combining an oncolytic viral vector withimmunostimulatory cytokines an additional antitumour immuneresponse can be initiated, whereby immune cells induce apoptosisin both uninfected and virus infected tumour cells. We developa mathematical model to reproduce the experimental results fortumour growth under treatment with an oncolytic adenovirus co-expressing the immunostimulatory cytokines interleukin 12 (IL-12)and granulocyte-monocyte colony stimulating factor (GM-CSF). Byexploring heterogeneity in the immune cell stimulation by thetreatment, we find a subset of the parameter space for the immunecell induced apoptosis rate, in which the treatment will be lesseffective in a short time period. Therefore, we believe the bivariatenature of treatment outcome, whereby tumours are either completelyeradicated or grow unbounded, can be explained by heterogeneity inthis immune characteristic. Furthermore, the model highlights theapparent presence of negative feedback in the helper T cell and APCstimulation dynamics, when IL-12 and GM-CSF are co-expressed asopposed to individually expressed by the viral vector.
Publication: Modelling combined virotherapy and immunotherapy:strengthening the antitumour immune response mediated byIL-12 and GM-CSF expression | Adrianne L. Jenner, Chae-Ok Yun, Arum Yoon, Adelle C. F. Coster | Letters in Biomathematics , 3/ 2018 , Volume 5 , pages: 99-116 , DOI: 10.1080/23737867.2018.1438216 | School of Mathematics and Statistics, University of Sydney, Sydney, Australia; Department ofBioengineering, Hanyang University, Seoul, Korea; School of Mathematics and Statistics, University of NewSouth Wales, Sydney, Australia | Combined virotherapy and immunotherapy has been emergingas a promising and effective cancer treatment for some time.Intratumoural injections of an oncolytic virus instigate an immunereaction in the host, resulting in an influx of immune cells tothe tumour site. Through combining an oncolytic viral vector withimmunostimulatory cytokines an additional antitumour immuneresponse can be initiated, whereby immune cells induce apoptosisin both uninfected and virus infected tumour cells. We developa mathematical model to reproduce the experimental results fortumour growth under treatment with an oncolytic adenovirus co-expressing the immunostimulatory cytokines interleukin 12 (IL-12)and granulocyte-monocyte colony stimulating factor (GM-CSF). Byexploring heterogeneity in the immune cell stimulation by thetreatment, we find a subset of the parameter space for the immunecell induced apoptosis rate, in which the treatment will be lesseffective in a short time period. Therefore, we believe the bivariatenature of treatment outcome, whereby tumours are either completelyeradicated or grow unbounded, can be explained by heterogeneity inthis immune characteristic. Furthermore, the model highlights theapparent presence of negative feedback in the helper T cell and APCstimulation dynamics, when IL-12 and GM-CSF are co-expressed asopposed to individually expressed by the viral vector.

Format: SBML (L2V4)

Annotations: hasTaxon (1 statement); Taxonomy Homo sapiens

This describes Adrianne2018 - Modelling combined virotherapy and immunotherapy: strengthening the antitumour immune response mediated by IL-12 and GM-CSF expression (BioModels MODEL1912120003).